(4S)-carvone biosynthesis

Source: MetaCyc pathway diagram

Identifier: PWY-7443

Processes:
1. geranyl diphosphate => diphosphate + (4R)-limonene
   catalysed by: (4R)-limonene synthase; (4S)-limonene synthase; (4R)-limonene synthase (needs or is activated by Mn2+); (E)-α-bisabolene synthase; pinene synthase
2. NADPH + (4R)-limonene + H+ + O2 => NADP+ + (+)-trans-carveol + H2O
   catalysed by: (R)-limonene 6-monooxygenase (inhibited by clotrimazol, cytochrome c, CO)
3. (+)-trans-carveol + NAD+ => H+ + NADH + (+)-carvone
   catalysed by: (+)-trans-carveol dehydrogenase (needs or is activated by NAD+)
